Dofetilide Action Pathway (SMP0126189)

Organism: Homo sapiens
Category: Metabolite Pathway / Drug Action

Proteins
Tropomyosin alpha-1 chain (TPM1, P09493); Tropomyosin beta chain (TPM2, P07951); Ryanodine receptor 2 (RYR2, Q92736); Muscarinic acetylcholine receptor M2 (CHRM2, P08172); Inward rectifier potassium channel 4 (KCNJ4, P48050); Potassium voltage-gated channel subfamily D member 3 (KCND3, Q9UK17); Kv channel-interacting protein 2 (KCNIP2, Q9NS61); Potassium voltage-gated channel subfamily A member 5 (KCNA5, P22460); Disks large homolog 1 (DLG1, Q12959); Potassium voltage-gated channel subfamily KQT member 1 (KCNQ1, P51787); Potassium voltage-gated channel subfamily E member 1 (KCNE1, P15382); Potassium voltage-gated channel subfamily E member 2 (KCNE2, Q9Y6J6); ATP-binding cassette sub-family C member 8 (ABCC8, Q09428); ATP-sensitive inward rectifier potassium channel 8 (KCNJ8, Q15842); ATP-sensitive inward rectifier potassium channel 11 (KCNJ11, Q14654); ATP-binding cassette sub-family C member 9 (ABCC9, O60706); Potassium channel subfamily K member 1 (KCNK1, O00180); Sodium/calcium exchanger 1 (SLC8A1, P32418); Potassium/sodium hyperpolarization-activated cyclic nucleotide-gated channel 4 (HCN4, Q9Y3Q4); Sodium channel protein type 5 subunit alpha (SCN5A, Q14524); Beta-2-syntrophin (SNTB2, Q13425); Beta-1-syntrophin (SNTB1, Q13884); Alpha-1-syntrophin (SNTA1, Q13424); Voltage-dependent T-type calcium channel subunit alpha-1H (CACNA1H, O95180); Voltage-dependent T-type calcium channel subunit alpha-1G (CACNA1G, O43497); Voltage-dependent L-type calcium channel subunit alpha-1C (CACNA1C, Q13936); Voltage-dependent calcium channel subunit alpha-2/delta-2 (CACNA2D2, Q9NY47); Voltage-dependent L-type calcium channel subunit beta-1 (CACNB1, Q02641); Sarcoplasmic/endoplasmic reticulum calcium ATPase 2 (ATP2A2, P16615); Inward rectifier potassium channel 2 (KCNJ2, P63252); G protein-activated inward rectifier potassium channel 1 (KCNJ3, P48549); G protein-activated inward rectifier potassium channel 4 (KCNJ5, P48544); Potassium voltage-gated channel subfamily H member 2 (KCNH2, Q12809); Putative Dol-P-Glc:Glc(2)Man(9)GlcNAc(2)-PP-Dol alpha-1,2-glucosyltransferase (ALG10B, Q5I7T1)

Compounds and other labels in the diagram
Adenosine diphosphate; Adenosine triphosphate; Calcium; Dofetilide; Phosphate; Potassium; Sodium; Troponin; Water

Summary
Dofetilide, brand name tikosyn, is a class III antiarrhythmic agent. This drug is used for the maintenance of normal sinus rhythm and cardioversion in cases of atrial fibrillation and atrial flutter. Dofetilide increases the monophasic action potential duration due to delayed repolarization. This potassium is responsible for phase 3 of the action potential. During phase 3, K+ goes out of the cell to allow repolarization. In the presence of dofetilide, K+ accumulates in the cell since the potassium channels are blocked by the drug (rectifier potassium current). This causes the repolarization phase, and thus, the action potential duration to be prolonged. The excitability of the cell is reduced and this leads to a slowing of the heart rate. The QRS duration is increased and the QT interval is also prolonged. These effects on the action potentials and the heart rate, therefore, mean that abnormal heart rhythms like tachyarrhythmias are less likely to occur. This drug is administered as an oral capsule.

References
PMID 29126136, PMID 10907968, PMID 12845335, PMID 10486417, PMID 11723241, PMID 11752352, PMID 9486667, PMID 15548764, PMID 17016423, PMID 27261832, PMID 10441323, PMID 10441324, PMID 2844796, PMID 11034315, PMID 11101505, PMID 15368194, PMID 19412172, PMID 8159766, PMID 9600240, PMID 14525949